Complex: Retromer complex (SNX1, SNX2, VPS35, VPS29, VPS26A)
Species: Homo sapiens
Database: CORUM
Description: The mammalian retromer complex consists of SNX1, SNX2, Vps26, Vps29 and Vps35, and retrieves lysosomal enzyme receptors from endosomes to the trans-Golgi network.
Functions: retrograde transport, vesicle recycling within Golgi; protein targeting; intracellular protein transport; protein transport; vesicle-mediated transport; synaptic vesicle recycling
Cell line: HeLa cells; crystallized human proteins
Purification: coimmunoprecipitation; fluorescence technology; western blot
Reference: PMID 16732284

Subunits (5):
- SNX1 (sorting nexin 1): Sorting nexin-1
- VPS26A (VPS26 retromer complex component A): Vacuolar protein sorting-associated protein 26A
- VPS29 (VPS29 retromer complex component): Vacuolar protein sorting-associated protein 29
- SNX2 (sorting nexin 2): Sorting nexin-2
- VPS35 (VPS35 retromer complex component): Vacuolar protein sorting-associated protein 35
